Organism: Salmonella enteritidis PT4 (strain P125109)

Member: Acyl carrier protein, gene acpP (SEN1853), UniProt B5QXE0
  Location: Cytoplasm
  Function: Carrier of the growing fatty acid chain in fatty acid biosynthesis.
  Evidence for the pathway: by sequence model
Member: 3-hydroxydecanoyl-[acyl-carrier-protein] dehydratase, gene fabA (SEN0932), UniProt B5QZF7, EC 4.2.1.59, 5.3.3.14
  a (3R)-hydroxyacyl-[ACP] = a (2E)-enoyl-[ACP] + H2O [RHEA:13097]
  (3R)-hydroxydecanoyl-[ACP] = (2E)-decenoyl-[ACP] + H2O [RHEA:41860]
  (2E)-decenoyl-[ACP] = (3Z)-decenoyl-[ACP] [RHEA:23568]
  Location: Cytoplasm
  Function: Necessary for the introduction of cis unsaturation into fatty acids. Catalyzes the dehydration of (3R)-3-hydroxydecanoyl-ACP to E-(2)-decenoyl-ACP and then its isomerization to Z-(3)-decenoyl-ACP. Can catalyze the dehydratase reaction for beta-hydroxyacyl-ACPs with saturated chain lengths up to 16:0, being most active on intermediate chain length.
  Evidence for the pathway: by sequence model

Pathway: fatty acid biosynthesis (lipid metabolism) in Salmonella enteritidis PT4 (strain P125109).
